transcription factor AP-2 gamma
KEGG ortholog K09177
Symbol: TFAP2C

[Functional classification]
- KEGG Orthology (KO) > Brite Hierarchies > Protein families: genetic information processing > Transcription factors
- Transcription factors > Eukaryotic type > Other basic domains > AP-2 (bHSH)

[Genes in model organisms]
- Homo sapiens (human): TFAP2C
- Mus musculus (house mouse): Tfap2c
- Rattus norvegicus (rat): Tfap2c
- Danio rerio (zebrafish): tfap2c

[References]
- Williamson JA et al. Chromosomal mapping of the human and mouse homologues of two new members of the AP-2 family of transcription factors. Genomics 35:262-4 (1996) PMID:8661133
- Bamforth SD et al. Cardiac malformations, adrenal agenesis, neural crest defects and exencephaly in mice lacking Cited2, a new Tfap2 co-activator. Nat Genet 29:469-74 (2001) PMID:11694877
